Compound: Isonicotinylglycine
KEGG compound C16623
Also called: Isonicotinuric acid

[Properties]
* Formula: C8H8N2O3
* Exact mass: 180.0535
* Mol weight: 180.16

[Reactions]
* Isonicotinic acid + Glycine <=> Isonicotinylglycine (R08252)

[Pathways]
* Drug metabolism - other enzymes (map00983)

[Cross-references]
* CAS: 2015-20-5
* PubChem: 51090949
* ChEBI: 80617
* NIKKAJI: J21.232F
